Proposed glycerol and glucose metabolic pathways in L
Comparative Genome Analysis of Lactobacillus reuteri and Lactobacillus fermentum Reveal a Genomic Island for Reuterin and Cobalamin Production. Hidetoshi Morita, et al. DNA Res. 2008 Jun;15(3):151-161. PMC2650639, Figure 2

Proposed glycerol and glucose metabolic pathways in L. reuteri JCM 1112T. The pathways are color coded as follows: blue, glycerol metabolism; green, biosynthesis of reuterin; red, glucose metabolism. Dashed lines indicate an unidentified enzyme in L. reuteri JCM 1112T. The bottom part of the figure shows the structure of the pdu-cbi-cob-hem gene cluster in L. reuteri JCM 1112T. Genes are depicted with arrows indicating the transcription direction with the following colors: yellow, pdu including gupCDE genes; pink, cbi genes; orange, cob genes; blue, hem genes; red, pocR; green, eut; sky blue, transposase gene; and white, other genes. Several lines connect corresponding genes between the pathway and the cluster (enzymes, red; transporters, blue).
